Reaction: 1,2-Diacyl-sn-glycerol(16:0/18:2(9Z,12Z)) (MNXM1091513) + phosphate (MNXM9) = 1-hexadecanoyl-2-9,12-octadecadienoyl-sn-glycerol-3-phosphate (MNXM1093527) + H2O (WATER)
Not balanced or not checked.

The same reaction in each source database:
- BiGG: Phosphate + 1,2-Diacyl-sn-glycerol(16:0/18:2(9Z,12Z)) = H2O H2O + 1-hexadecanoyl-2-9,12-octadecadienoyl-sn-glycerol-3-phosphate

Names: Phosphatidate phosphatase(16:0/18:2(9Z,12Z))

Source identifiers: BiGG PAPA_PALM_LNA_c
MetaNetX MNXR160294
